A KEGG ortholog group

Reactions catalysed:
UDP-glucose + Genistein <=> UDP + Genistin (R02932)
Biochanin A + UDP-glucose <=> Biochanin A-beta-D-glucoside + UDP (R06795)
Glycitein + UDP-glucose <=> Glycitin + UDP (R07718)
Daidzein + UDP-glucose <=> Daidzin + UDP (R07720)
Formononetin + UDP-glucose <=> Ononin + UDP (R07729)
Medicarpin + UDP-glucose <=> (-)-Medicocarpin + UDP (R07740)
(-)-Maackiain + UDP-glucose <=> Trifolirhizin + UDP (R07753)

Pathways:
Isoflavonoid biosynthesis (map00943)
Metabolic pathways (map01100)
Biosynthesis of secondary metabolites (map01110)

Functional classification:
Enzymes > 2. Transferases > 2.4  Glycosyltransferases > 2.4.1  Hexosyltransferases > 2.4.1.170  this ortholog

Name of this ortholog: isoflavone 7-O-glucosyltransferase
KEGG ortholog K13263
Symbol: IF7GT
EC: 2.4.1.170

Cross-references:
GO: 0050004
CAZy: GT1

References:
Noguchi A et al. A UDP-glucose:isoflavone 7-O-glucosyltransferase from the roots of soybean (glycine max) seedlings. Purification, gene cloning, phylogenetics, and an implication for an alternative strategy of enzyme catalysis. J Biol Chem 282:23581-90 (2007) doi:10.1074/jbc.M702651200
